CD4 T cell signaling (SBML model, repository sybila/biodivine-boolean-models) (part 1 of 3)

Publication: PMID 25538703

Caveolin-1 (CAV1) is a vital scaffold protein heterogeneously expressed in both healthy and malignant tissue. We focus on the role of CAV1 when overexpressed in T-cell leukemia. Previously, we have shown that CAV1 is involved in cell-to-cell communication, cellular proliferation, and immune synapse formation; however, the molecular mechanisms have not been elucidated. We hypothesize that the role of CAV1 in immune synapse formation contributes to immune regulation during leukemic progression, thereby warranting studies of the role of CAV1 in CD4(+) T-cells in relation to antigen-presenting cells. To address this need, we developed a computational model of a CD4(+) immune effector T-cell to mimic cellular dynamics and molecular signaling under healthy and immunocompromised conditions (i.e., leukemic conditions). Using the Cell Collective computational modeling software, the CD4(+) T-cell model was constructed and simulated under CAV1 (+/+), CAV1 (+/-), and CAV1 (-/-) conditions to produce a hypothetical immune response. This model allowed us to predict and examine the heterogeneous effects and mechanisms of CAV1 in silico. Experimental results indicate a signature of molecules involved in cellular proliferation, cell survival, and cytoskeletal rearrangement that were highly affected by CAV1 knock out. With this comprehensive model of a CD4(+) T-cell, we then validated in vivo protein expression levels. Based on this study, we modeled a CD4(+) T-cell, manipulated gene expression in immunocompromised versus competent settings, validated these manipulations in an in vivo murine model, and corroborated acute T-cell leukemia gene expression profiles in human beings. Moreover, we can model an immunocompetent versus an immunocompromised microenvironment to better understand how signaling is regulated in patients with leukemia.

Compartments: extracellular; cytosol

Species
- MHC_II [extracellular]: symbol S_3; fixed
- GalphaS_L [extracellular]: symbol S_12; fixed
- IL15_e [extracellular]: symbol S_19; fixed. Interleukin 15 Uniprot ID: P40933
- Galpha_iL [extracellular]: symbol S_30; fixed
- IL23_e [extracellular]: symbol S_32; fixed. Interleukin 23 Uniprot ID: alpha Q9NPF7
- B7 [extracellular]: symbol S_42; fixed. V-set domain containing T cell activation inhibitor 1 Q5MD59
- IFNB_e [extracellular]: symbol S_47; fixed. Interferon-beta UniProt I
- IFNGR1 [extracellular]: symbol S_54; fixed. Uniprot ID: P12560
- IL12_e [extracellular]: symbol S_57; fixed. Interleukin 12 UniProtID: P29459, P68220
- alpha_13L [extracellular]: symbol S_61; fixed
- GP130 [extracellular]: symbol S_72; fixed. Glycoprotein 130 (Interleukin 6 Signal Transducer) Uniprot ID : P40189
- IL6_e [extracellular]: symbol S_78; fixed. Interleukin 6 Uniprot ID P05231
- IL10RB [extracellular]: symbol S_85; fixed. Interleukin 10 receptor beta Uniprot ID: Q08334
- TGFB_e [extracellular]: symbol S_94; fixed. Transforming Growth Factor Beta Uniprot ID: P01137
- Galpha_QL [extracellular]: symbol S_106; fixed
- IL10_e [extracellular]: symbol S_109; fixed. Interleukin 10 Uniprot id P22301
- IFNGR2 [extracellular]: symbol S_118; fixed. Uniprot ID: 38484
- IL15RA [extracellular]: symbol S_126; fixed. Interleukin 15 receptor alpha Uniprot ID: Q13261
- IL27RA [extracellular]: symbol S_127; fixed. Interleukin 27 Receptor Alpha Uniprot ID: Q8NEV9
- IL21_e [extracellular]: symbol S_130; fixed. Interleukin 21 Uniprot ID: Q9HBE4
- IL2_e [extracellular]: symbol S_135; fixed. Interleukin 2 Uniprot ID P60568
- IFNG_e [extracellular]: symbol S_136; fixed. External source of Interferon gamma
- IL6RA [extracellular]: symbol S_139; fixed. Interleukin 6 receptor alpha Uniprot ID: P08887
- APC [extracellular]: symbol S_140; fixed. Antigen Presenting Cell
- IL27_e [extracellular]: symbol S_141; fixed. Interleukin 27 Uniprot ID Q8NEV9,Q14213
- IL9_e [extracellular]: symbol S_142; fixed
- ECM [extracellular]: symbol S_144; fixed
- IL22_e [extracellular]: symbol S_154; fixed. nullnull
- CAV1_ACTIVATOR [extracellular]: symbol S_155; fixed
- IL18_e [extracellular]: symbol S_162; fixed
- CGC [extracellular]: symbol S_168; fixed. Common Gamma Chain Interleukin 2 Receptor Gamma Chain Uniprot ID: P31785
- IL4_e [extracellular]: symbol S_178; fixed. Interleukin 4 Uniprot ID P05112
- IL2RB [extracellular]: symbol S_180; fixed. Formation of the interleukin 2 low affinity receptor complex with interleukin 2 receptor, beta, gamma, also response to interleukin 15 UniProt Accession ID: P14784
- IL10RA [extracellular]: symbol S_183; fixed. Interleukin 10 receptor alpha Uniprot ID: Q13651
- JAK3 [cytosol]: symbol S_1; initial 0; levels 0-1. Janus kinase 3 P52333
- AP1 [cytosol]: symbol S_2; initial 0; levels 0-1. Transcription factor AP1 Uniprot ID: P05412
- Bintegrin [cytosol]: symbol S_4; initial 0; levels 0-1. Beta Integrins Uniprot ID: Q16157
- HLX [cytosol]: symbol S_5; initial 0; levels 0-1. H2.0-like homeobox protein Uniprot ID: Q14774
- IL4 [cytosol]: symbol S_6; initial 0; levels 0-1. Interleukin 4 Uniprot ID: P05112
- WAVE-2 [cytosol]: symbol S_7; initial 0; levels 0-1. Wiskott-Alrdich Syndrome protein family member 2 Uniprot ID: Q9Y6W5
- IL2RA [cytosol]: symbol S_8; initial 0; levels 0-1. Interleukin 2 Receptor Alpha Uniprot ID: P01589
- RASgrp [cytosol]: symbol S_9; initial 0; levels 0-1. RAS guanyl releasing protein 1 (calcium and DAG-regulated) O95267
- G_Actin [cytosol]: symbol S_10; initial 0; levels 0-1. Globular Actin Uniprot ID: P63261
- IL12RB2 [cytosol]: symbol S_11; initial 0; levels 0-1. Interleukin 12 receptor beta chain 2 Uniprot ID: Q99665
- IL2R_HIGH [cytosol]: symbol S_13; initial 0; levels 0-1. Interleukin 2 Receptor Represents Interleukin 2 receptor in high activity level. Represents Interleukin 2 receptor alpha and beta Uniprot ID: P01589 , P14784
- SOCS1 [cytosol]: symbol S_14; initial 0; levels 0-1. suppressor of cytokine signaling 1 O15524
- N_WASP [cytosol]: symbol S_15; initial 0; levels 0-1. Wiskott-Aldrich Syndrome Protein Uniprot ID: P42768
- FAK_576_577 [cytosol]: symbol S_16; initial 0; levels 0-1. Focal Adhesion Kinase phosphorylated on Tyrosine residues 576 and 577 Uniprot ID: Q05397
- EPAC [cytosol]: symbol S_17; initial 0; levels 0-1. Rap guanine nucleotide exchange factor (GEF)-like 1 Q13905
- IRF1 [cytosol]: symbol S_18; initial 0; levels 0-1. Interferon regulatory factor 1 Uniprot ID: P10914
- TRAF6 [cytosol]: symbol S_20; initial 0; levels 0-1. Tumor necrosis factor receptor-associated factor 6 Uniprot ID: Q9Y4K3
- MLC [cytosol]: symbol S_21; initial 0; levels 0-1. Myosin Light Chain Uniprot ID: P14649
- STAT3 [cytosol]: symbol S_22; initial 0; levels 0-1. signal transducer and activator of transcription 3 P40763
- STAT6 [cytosol]: symbol S_23; initial 0; levels 0-1. signal transducer and activator of transcription 6 P42226
- BCL10_Malt1 [cytosol]: symbol S_24; initial 0; levels 0-1. B cell lymphoma and Mucosa associated lymphoid tissue lymphoma transloaction protein 1 Uniprot ID: O95999, Q9UDY8
- Crk [cytosol]: symbol S_25; initial 0; levels 0-1. Adaptor molecule CRK Uniprot ID: P46108
- IL9R [cytosol]: symbol S_26; initial 0; levels 0-1. Interleukin 9 receptor Uniprot ID: Q01113
- STAT4 [cytosol]: symbol S_27; initial 0; levels 0-1. signal transducer and activator of transcription 4 Q14765
- cAMP [cytosol]: symbol S_28; initial 0; levels 0-1. Cathelicidin antimicrobial peptide Uniprot ID: P49913
- RhoGEF [cytosol]: symbol S_29; initial 0; levels 0-1. Rho guanine nucleotide exchange factor (GEF) 12 Uniprot ID: Q15085
- FYN [cytosol]: symbol S_31; initial 0; levels 0-1. FYN Oncogene Related To SRC, FGR, Uniprot ID: P06241
- RORGT [cytosol]: symbol S_33; initial 0; levels 0-1. Retinoid-related orphan receptor-gamma-theta Uniprot ID: P51449
- Cdc42 [cytosol]: symbol S_34; initial 0; levels 0-1. Cell division control protein 42 homolog Uniprot ID: P60953
- IRSp53 [cytosol]: symbol S_35; initial 0; levels 0-1. BAI1-associated protein 2 Q9UQB8
- Tyk2 [cytosol]: symbol S_36; initial 0; levels 0-1. Non-receptor tyrosine-protein kinase TYK2 Uniprot ID: P29597
- ROCK [cytosol]: symbol S_37; initial 0; levels 0-1. Rho-associated, coiled-coil containing protein kinase 1 Q13464
- PLCb [cytosol]: symbol S_38; initial 0; levels 0-1. Phospholipase C, beta Q01970
- IL22 [cytosol]: symbol S_39; initial 0; levels 0-1. Interleukin 22 Uniprot ID: Q9GZX6
- Arp2_3 [cytosol]: symbol S_40; initial 0; levels 0-1. Actin related protein 2 and 3 Uniprot ID: P61160, P61158
- Ras [cytosol]: symbol S_41; initial 0; levels 0-1. v-ral simian leukemia viral oncogene homolog A Uniprot ID: Q7KZ06, Q9UM97
- MEK1_2 [cytosol]: symbol S_43; initial 0; levels 0-1. mitogen-activated protein kinase 1 P28482
- RIAM [cytosol]: symbol S_44; initial 0; levels 0-1. amyloid beta (A4) precursor protein-binding, family B, member 1 interacting protein Q7Z5R6
- F_Actin [cytosol]: symbol S_45; initial 0; levels 0-1. Follicular Actin Uniprot ID: P63261
- proliferation [cytosol]: symbol S_46; initial 0; levels 0-1. This node denotes a proliferating cell
- Calcineurin [cytosol]: symbol S_48; initial 0; levels 0-1. Calcineurin
- RAF1 [cytosol]: symbol S_49; initial 0; levels 0-1. v-raf-1 murine leukemia viral oncogene homolog 1 P04049
- LIMK [cytosol]: symbol S_50; initial 0; levels 0-1. LIM domain kinase 1 Uniprot ID: P53667
- IL4RA [cytosol]: symbol S_51; initial 0; levels 0-1. Interleukin 4 receptor alpha Uniprot ID: P24394
- Galpha_iR [cytosol]: symbol S_52; initial 0; levels 0-1
- IL4R_HIGH [cytosol]: symbol S_53; initial 0; levels 0-1. Interleukin 4 Receptor Represents higher activity of Interleukin 4 receptor.
- ITAMS [cytosol]: symbol S_55; initial 0; levels 0-1. Signal transducing adaptor molecule (SH3 domain and ITAM motif) 1 Uniprot ID: H2Q1P5
- IL21 [cytosol]: symbol S_56; initial 0; levels 0-1. Interleukin 21 Uniprot ID: Q9HBE4
- IL18R1 [cytosol]: symbol S_58; initial 0; levels 0-1. Interleukin 18 Receptor 1 Uniprot ID: Q13478
- SOCS3 [cytosol]: symbol S_59; initial 0; levels 0-1. suppressor of cytokine signaling 3 O14543
- LAT [cytosol]: symbol S_60; initial 0; levels 0-1. linker for activation of T cells Uniprot ID: O43561
- SMAD3 [cytosol]: symbol S_62; initial 0; levels 0-1. Mothers against decapentaplegic homolog 3
- CD3 [cytosol]: symbol S_63; initial 0; levels 0-1. T cell surface glycoprotein CD3 gamma, delta, epsilon, and zeta Uniprot ID: P09693, P04234, P07766, P20963
- P38 [cytosol]: symbol S_64; initial 0; levels 0-1. null Mitogen activated protein kinase 14 Uniprot ID: Q16539
- Ca2+ [cytosol]: symbol S_65; initial 0; levels 0-1. Calcium Ion
- IL10 [cytosol]: symbol S_66; initial 0; levels 0-1. Interleukin 10 Uniprot ID: P22301
- Galpha12_13R [cytosol]: symbol S_67; initial 0; levels 0-1. G protein coupled receptor 12/13 Uniprot ID: P47775
- NOS2A [cytosol]: symbol S_68; initial 0; levels 0-1. nitric oxide synthase 2, inducible Uniprot ID: P35228
- TGFB [cytosol]: symbol S_69; initial 0; levels 0-1. Transforming Growth Factor Beta 1 Uniprot ID: P01137
- PAK [cytosol]: symbol S_70; initial 0; levels 0-1. p21 protein (Cdc42/Rac)-activated kinase 1 Uniprot ID: Q13153
- C3G [cytosol]: symbol S_71; initial 0; levels 0-1. Rap guanine nucleotide exchange factor (GEF) 1 Q13905
- TCR [cytosol]: symbol S_73; initial 0; levels 0-1. T Cell Receptor A2NZL4 A2NZL7
- IL4R [cytosol]: symbol S_74; initial 0; levels 0-1. Interleukin 4 Receptor Interleukin 4 receptor is represented by Interleukin 4 receptor alpha, Glycoprotein 130, and Interleukin 2 Receptor gamma chain. UNIPROT ID: P24394, P31785, P40189
- NFAT [cytosol]: symbol S_75; initial 0; levels 0-1. nuclear factor of activated T-cells calcineurin-dependent 1-4
- Sos [cytosol]: symbol S_76; initial 0; levels 0-1. son of sevenless homolog 1 Uniprot ID: Q07889
- adenyl_cyclase [cytosol]: symbol S_77; initial 0; levels 0-1. Adenylate Cyclase Uniprot ID: Q08828
- TGFBR [cytosol]: symbol S_79; initial 0; levels 0-1. Transforming Growth Factor Beta Receptor Uniprot ID: Q64729
- MKK7 [cytosol]: symbol S_80; initial 0; levels 0-1. mitogen-activated protein kinase kinase 7 O14733
- IL2 [cytosol]: symbol S_81; initial 0; levels 0-1. Interleukin 2 Uniprot ID: P60568
- ICOS [cytosol]: symbol S_82; initial 0; levels 0-1. Inducible T cell costimulator Uniprot ID: Q9Y6W8
- RUNX3 [cytosol]: symbol S_83; initial 0; levels 0-1. Runt related transcription factor 3 Uniprot ID: Q13761
- GADD45G [cytosol]: symbol S_84; initial 0; levels 0-1. Growth arrest and DNA damage-inducible protein gamma Uniprot ID: O95257
- IL22R [cytosol]: symbol S_86; initial 0; levels 0-1. Interleukin 22 Receptor Uniprot ID: Q8N6P7, Q969J5
- PIP3_345 [cytosol]: symbol S_87; initial 0; levels 0-1. Phosphatidylinositol 3,4,5-trisphosphate 3-phosphatase P60484
- PKA [cytosol]: symbol S_88; initial 0; levels 0-1. protein kinase, cAMP-dependent, catalytic, alpha P17612
- GATA3 [cytosol]: symbol S_89; initial 0; levels 0-1. Trans-acting T-cell-specific transcription factor GATA3 Uniprot ID: P23771
- IL23 [cytosol]: symbol S_90; initial 0; levels 0-1. Interleukin 23 Uniprot ID: Q5VWK5
- IL27R [cytosol]: symbol S_91; initial 0; levels 0-1. Interleukin 27 Receptor Represents Interleukin 27 receptor alpha and glycoprotein 130. Uniprot ID: P40189, Q8NEV9
- IL21R [cytosol]: symbol S_92; initial 0; levels 0-1. Interleukin 21 Receptor Uniprot ID: Q9HBE5
- IP3 [cytosol]: symbol S_93; initial 0; levels 0-1. Inositol 1,4,5-trisphosphate receptor type 1 Uniprot ID: Q14643
- NFKB [cytosol]: symbol S_95; initial 0; levels 0-1. Nuclear factor kappa beta Uniprot ID: P19838
- DAG [cytosol]: symbol S_96; initial 0; levels 0-1. Dystroglycan precursor Uniprot ID: Q14118
- IFNGR [cytosol]: symbol S_97; initial 0; levels 0-1. Interferon gamma receptor Uniprot ID: P15260, P38484
- Grb2 [cytosol]: symbol S_98; initial 0; levels 0-1. Growth Factor receptor-bound protein 2 Uniprot ID: Q60631
- CD26 [cytosol]: symbol S_99; initial 0; levels 0-1. dipeptidyl peptidase 4 Uniprot ID: P27487
- IL23R [cytosol]: symbol S_100; initial 0; levels 0-1. Interleukin 23 Receptor Uniprot ID: Q5VWK5
- ZAP-70 [cytosol]: symbol S_101; initial 0; levels 0-1. Tyrosine Protein Kinase ZAP70 Uniprot ID: P43403
- IL2R [cytosol]: symbol S_102; initial 0; levels 0-1. Interleukin 2 Receptor Uniprot ID: P01589 , P14784